Organism: Homo sapiens
Source: HGNC, mainclass

Members (14):
1. SLC2A1, SLC2A10, SLC2A11, SLC2A12, SLC2A13, SLC2A14, SLC2A2, SLC2A3, SLC2A4, SLC2A5, SLC2A6, SLC2A7, SLC2A8, SLC2A9

Category: Solute carrier family 2